Computed pathways for the alkynylgold addition vs
Synergistic Gold‐Silicon Catalysis: Unravelling Alkynyl Gold Reactivity and Application to the High‐Performance C‐Alkynylation of Glycals. Mathieu Pascaretti, et al. Chemistry. 2025 Aug 07;31(55). PMC12498081, S6

Computed pathways for the alkynylgold addition vs. the addition of the trimethylsilyl alkyne to the oxacarbenium intermediate (I2 ). Gibbs free energy profiles, energies given in kcal/mol. Computed at B3LYP‐D3/6–311++G**/SDD(Au), SMD(DCE) // 6–31 + G*/ SDD(Au) level
